Ortholog: 2,3-diaminopropionyl alpha,beta-desaturase
KEGG ortholog K16104
Symbol: vioJ

Pathways:
- Nonribosomal peptide structures (map01054)

Functional classification:
- KEGG Orthology (KO) > Brite Hierarchies > Protein families: metabolism > Polyketide biosynthesis proteins
- Polyketide biosynthesis proteins > Nonribosomal peptide tailoring proteins > Others

References:
- Thomas MG et al. Deciphering tuberactinomycin biosynthesis: isolation, sequencing, and annotation of the viomycin biosynthetic gene cluster. Antimicrob Agents Chemother 47:2823-30 (2003) doi:10.1128/AAC.47.9.2823-2830.2003
